Organism: Rattus norvegicus
Source: PhosphoSitePlus regulatory sites

Modified sites with a known effect (7):
- R30 dimethylation: IIEQPKQrGMRFRYK | process: cell adhesion, induced; transcription, induced | note: VCAM-1 expression in VSMC, H2O2 production in VSMC treated with TMAO, vascular in?ammation in vivo | PMID 35379776
- S276 phosphorylation: SMQLRRPsDRELSEP | domain RHD_dimer | process: cell differentiation, altered; apoptosis, inhibited; transcription, induced | note: induces cell survival; nerve myelination | PMID 18385332; 21550382
- K310 acetylation: KRTYETFkSIMKKSP | function: molecular association, regulation; intracellular localization | process: transcription, induced | other binding: DNA (induced) | note: BACE1 protein and its activity was increased and localized in neurites, after exposure to PA; increase in K310 acetylation due to inhibition of SIRT1 | PMID 22044919; 26298192; 31073968
- S311 phosphorylation: RTYETFKsIMKKSPF | process: apoptosis, inhibited | note: induces cell survival | PMID 21550382
- S468 phosphorylation: GVFTDLAsVDNSEFQ | process: transcription, inhibited | PMID 21550382
- S528 phosphorylation: SGLPNGLsGDEDFSS | process: autophagy, induced | PMID 37237886
- S535 phosphorylation: SGDEDFSsIADMDFS | process: autophagy, induced; apoptosis, induced; apoptosis, inhibited; transcription, induced; signaling pathway regulation | PMID 21550382; 21904602; 33520106; 35917315; 37237886

Protein: Rela (RELA proto-oncogene, NF-kB subunit)
Protein type: DNA-binding; Nuclear receptor co-regulator; Transcription factor
UniProt: Q7TQN4
